Automatic matches of the figure's words to Homo sapiens gene names (unchecked): ATP8A2, MAK, ALPK3, PAEP, PREP, PTPN22, PTS, HK1, GCK, HK2, HK3, GLS, KCNJ3, PFKL, MAEA

Caption: Metabolic pathway in E. coli cell factory for the production of D-allulose from D-fructose via phosphorylation-dephosphorylation and DPEase
Paper: Optimization of fermentation conditions for whole cell catalytic synthesis of D-allulose by engineering Escherichia coli. Haoran Liu, et al. Sci Rep. 2024;14(NA). PMC11681098, F1
Pathway figure: Metabolic pathway in E
